SETD2
Organism: Homo sapiens
Modification: trimethylation
Protein name: Histone-lysine N-methyltransferase SETD2

Substrates and sites (the sources may list a subunit or partner of the modifying enzyme):
- H3C3: Lys37 [SIGNOR; PMID 16118227]